Organism: Homo sapiens
Source: CollecTRI2
Regulator class: candidate transcription cofactor
Content: signed links from curated resources and from text mining of abstracts (ExTRI2); counts in brackets are statements of an increase or a decrease

Activated targets (5):
- ABCB1 (ATP binding cassette subfamily B member 1): ExTRI2, TRRUST, SIGNOR (4 up, 0 down); PMID 23542036
- CCND1 (cyclin D1): ExTRI2; PMID 25704466
- CDK4 (cyclin dependent kinase 4): ExTRI2; PMID 25704466
- CDKN1A (cyclin dependent kinase inhibitor 1A): ExTRI2, TRRUST (2 up, 1 down); PMID 21258403, 21572256
- NOS3 (nitric oxide synthase 3): ExTRI2 (2 up, 0 down); PMID 34382945, 28959912

Repressed targets (7):
- MMP9 (matrix metallopeptidase 9): ExTRI2; PMID 26802973
- NPY (neuropeptide Y): ExTRI2; PMID 26802973
- NPY5R (neuropeptide Y receptor Y5): ExTRI2; PMID 26802973
- CDKN2A (cyclin dependent kinase inhibitor 2A): TRRUST, NTNU Curated; PMID 15716352
- PTGS2 (prostaglandin-endoperoxide synthase 2): ExTRI2; PMID 34382945
- MAOB (monoamine oxidase B): ExTRI2, TRRUST, SIGNOR (0 up, 6 down); PMID 20980443, 26802973
- RPP14 (ribonuclease P/MRP subunit p14): ExTRI2; PMID 15716352

Targets with no sign in the literature, given a positive sign by the database's default rules (3):
- CHEK2 (checkpoint kinase 2): ExTRI2; PMID 21572256
- NOSIP (nitric oxide synthase interacting protein): ExTRI2; PMID 26802973
- SPHK2 (sphingosine kinase 2): ExTRI2; PMID 26802973

Regulator: EAPP (E2F associated phosphoprotein)
